Pathway figure: Serum levels of 1,5-anhydroglucitol and 1,5-anhydrofructose-derived advanced glycation end products in patients undergoing hemodialysis
Paper: Serum levels of 1,5-anhydroglucitol and 1,5-anhydrofructose-derived advanced glycation end products in patients undergoing hemodialysis. Kenji Tanaka, et al. Diabetol Metab Syndr. 2021;13:85. PMC8369766, F8

Caption: Schema of the glycogen metabolic pathway. 1,5-AF is metabolized to 1,5-AG by AF-specific reductase. AF-AGEs are thought to be novel metabolites derived from 1,5-AF, such as 1,5-AG. 1,5-AF, 1,5-anhydrofructose; 1,5-AG, 1,5-anhydroglucitol; AF-AGEs; 1,5-AF-derived advanced glycation end products; AF pathway, anhydrofructose pathway; EM pathway, Embden-Meyerhof pathway; G-1-P, glucose-1-phosphate; G-6-P, glucose-6-phosphate
